Regulon: RUMGNA_00848 regulon
Organism: Eubacterium eligens ATCC 27750
Source: RegPrecise 3
Regulator type: Transcription factor
Size: 3 genes in 1 operons
Method: comparative genomics reconstruction; positions are relative to the first gene's start codon
Biological process: Multidrug resistance; Multidrug efflux
Regulator family: GntR/Others
Regulator locus tag: EUBELI_01751
Regulog: RUMGNA_00848 - Clostridia-3

Regulated operons:
- RUMGNA_00848-BH0652-BH0653. Site: GGCTCTTATTTTGTATATTTTTAATAAACAGTATATAAC at 2 (score 5.6). Genes: RUMGNA_00848 (EUBELI_01751): Transcriptional regulator, GntR family; BH0652 (EUBELI_01750): ABC-type multidrug transport system, ATPase component; BH0653 (EUBELI_01749): ABC-type multidrug transport system, permease component.
